Transcription factor: Cdx2 (caudal type homeobox 2)
Species: Mus musculus
Database: TRRUST v2
Content: regulatory links found by sentence-based text mining and checked by hand

Activated targets (5):
- Xist (inactive X specific transcripts): PMID 22942124
- Sis (sucrase isomaltase): PMID 9679043
- Cdh17 (cadherin 17): PMID 20568120
- Heph (hephaestin): PMID 15825077
- Kitl (kit ligand): PMID 17466947

Repressed targets (3):
- Nanog (Nanog homeobox): PMID 24059348, 19564890
- Shh (sonic hedgehog signaling molecule): PMID 20199401
- Pou5f1 (POU domain, class 5, transcription factor 1): PMID 17194449, 20081188, 23741512, 24059348

Targets, direction not stated (5):
- Ccl25 (C-C motif chemokine ligand 25): PMID 16517733
- Cdx1 (caudal type homeobox 1): PMID 19725873
- Cdx4 (caudal type homeobox 4): PMID 20933081
- Glb1 (galactosidase, beta 1): PMID 10677375
- Mgam (maltase-glucoamylase): PMID 20425755
